Caption: Summary of the SARS-CoV-2 life cycle with the possible therapeutic approaches. Steps of the life cycle: 1. the RBD of the viral spike bind to the ACE-2 with the intervention of TMPRSS2; 2. entry of the SARS-CoV-2 via endocytosis autophagy pathway where autolysosome integrate viral contents and cut it down; 3. Viral (+)ssRNA is encoded and released in the cytosol; 4. ORF1a and ORF1ab are the first genes encoded, expressing 16 non-structural proteins (NSPs) implicated in the transcription and translation processes. Among the NSPs, RdRp (RNA polymerase) copies the viral RNA. Genes of the ORFs 2, 4, 5, and 9 encode the spike, envelope, membrane successively, and nucleocapsid the structural proteins; 5. Assembling of the viral proteins and RNA in the host's endoplasmic reticulum and Golgi apparatus; 6. The assembled virions travel in vesicles to the cell membrane and are released by exocytosis. The possible therapeutic approaches: A. SARS-CoV-2 neutralization and scavenging through convalescent therapy and soluble ACE-2; B. Anti-inflammatory and immunomodulatory approaches using pharmacophores that impede the over-reaction of inflammatory response and cytokines storm; C. blockage of the viral fusion during penetration process; D. Inhibition of reverse transcription; E. The use of Protease inhibitors.
Paper: Insight into COVID-19's epidemiology, pathology, and treatment. Abdelmohcine Aimrane, et al. Heliyon. 2022 Jan;8(1):e08799. PMC8767941, F3
Pathway figure: Insight into COVID-19's epidemiology, pathology, and treatment
